Pathway: oxidative phosphorylation
Organism: Rhea americana (Greater rhea) (Common rhea)

Class: Energy metabolism

Member: Cytochrome c oxidase subunit 1, gene MT-CO1, UniProt O03546, EC 7.1.1.9
  4 Fe(II)-[cytochrome c] + O2 + 8 H(+)(in) => 4 Fe(III)-[cytochrome c] + 2 H2O + 4 H(+)(out) [RHEA:11436]
  Cofactors: heme, Cu cation
  Location: Mitochondrion inner membrane; Multi-pass membrane protein
  Evidence for the pathway: by similarity
